Pathway diagram of the glycolysis pathway
Transcriptional reprogramming of metabolic pathways in critically ill patients. Marek Nalos, et al. Intensive Care Med Exp. 2016 Dec;4:21. PMC4936987, F2

Pathway diagram of the glycolysis pathway. Statistically significant genes (p < 0.01) (between critically ill and healthy controls) are coloured in either red or green. Red colour denotes up-regulation, and green colour denotes down-regulation. Lines with one-direction arrow (i.e. irreversible reaction) represent key regulatory control steps of the pathway. Lines with arrows on both directions denote reversible reactions determined by mass effect (i.e. forward and backward reaction can occur depending on substrate concentration)

Automatic matches of the figure's words to Homo sapiens gene names (unchecked): MPI, HK1, HK2, GPI, PFKM, ALDOB, ALDOC, ENO1, PKLR, MDH1, PC, MDH2, LDHA, MPC2, DLAT, DLD
